A drug

[Properties]
  Formula: C9H16N2O2S. HCl
  Exact mass: 252.0699
  Mol weight: 252.7615

[Efficacy]
  Cardiotonic, beta-Adrenergic receptor agonist/antagonist

[Targets]
  ADRB

[Pathways of the targets]
  Neuroactive ligand-receptor interaction (hsa04080)
  Adrenergic signaling in cardiomyocytes (hsa04261)

Name of this drug: Tazolol hydrochloride (USAN)
KEGG drug D06014

[Classification]
  Target-based classification of drugs > G Protein-coupled receptors > Rhodopsin family > Adrenaline > ADRB

[Cross-references]
  CAS: 38241-39-3
  PubChem: 47207672
  ChEMBL: CHEMBL2107607
  LigandBox: D06014
  NIKKAJI: J365.036G
